fredericamycin A biosynthetic gene cluster from Streptomyces griseus (MIBiG BGC0000224)

Organism: Streptomyces griseus (NCBI taxon 1911)
Biosynthetic class: PKS, Type II
Locus: AF525490.2. Evidence linking the locus to the compound: Knock-out studies; Enzymatic assays
Annotation: completeness complete, quality questionable.

Compounds
- fredericamycin A: C30H21NO9, 539.1216 Da; SMILES COC1=CC(=O)C2=C(C(O)=C3C(=O)[C@]4(CCC5=CC6=C(C(=O)NC(\C=C\C=C\C)=C6)C(O)=C45)C(=O)C3=C2O)C1=O; bioactivity: antibacterial, antifungal, antitumor, cytotoxic, inhibitor; database ids npatlas:NPA016501, pubchem:5384075

Genes, in cluster order
- AAQ08909.1 (532 aa, - strand): putative acyl CoA decarboxylase. predicted role: biosynthetic, additional
- AAQ08910.1 (347 aa, + strand): putative acyl transferase. predicted role: biosynthetic, additional; domain order PKS_AT
- AAQ08911.1 (729 aa, - strand): putative multicopper oxidase
- fdmC (AAQ08912.1; 266 aa, + strand): putative 3-ketoacyl-ACP reductase. role: tailoring (shown by other in vivo study); domain order PKS_KR
- fdmT (AAQ08913.1; 493 aa, + strand): putative peptide transporter. role: transport
- fdmD (AAQ08914.1; 106 aa, + strand): putative polyketide cyclase. role: scaffold biosynthesis
- fdmE (AAQ08915.1; 141 aa, + strand): putative polyketide cyclase. role: scaffold biosynthesis (shown by other in vivo study); domains MannoseP_isomer
- fdmF (AAQ08916.1; 421 aa, + strand): 3-ketoacyl-ACP synthase. role: scaffold biosynthesis (shown by activity assay); domain order PKS_KS(Iterative-KS)
- fdmG (AAQ08917.1; 403 aa, + strand): chain length factor. role: scaffold biosynthesis (shown by activity assay); domain order PKS_KS(Modular-KS)
- fdmH (AAQ08918.1; 84 aa, + strand): ACP. role: scaffold biosynthesis (shown by activity assay); domain order ACP
- fdmI (AAQ08919.1; 155 aa, + strand): putative polyketide cyclase. role: scaffold biosynthesis; domain order Polyketide_cyc2
- fdmJ (AAQ08920.1; 107 aa, + strand): putative monooxygenase. role: tailoring
- fdmK (AAQ08921.1; 144 aa, + strand): putative oxygenase. role: tailoring
- fdmL (AAQ08922.1; 246 aa, - strand): putative monooxygenase. role: tailoring
- fdmM (AAQ08923.1; 149 aa, - strand): putative monooxygenase. role: tailoring (shown by knock-out)
- fdmM1 (AAQ08924.1; 154 aa, + strand): putative monooxygenase. role: tailoring (shown by knock-out)
- fdmN (AAQ08925.1; 353 aa, + strand): putative o-methyltransferase. role: tailoring
- fdmO (AAQ08926.1; 249 aa, + strand): putative 3-ketoacyl-ACP reductase. role: tailoring (shown by other in vivo study); domain order PKS_KR
- fdmP (AAQ08927.1; 103 aa, + strand): putative monooxygenase. role: tailoring
- fdmQ (AAQ08928.1; 105 aa, + strand): putative monooxygenase. role: tailoring
- fdmS (AAQ08929.1; 333 aa, - strand): putative 3-keto-acyl-ACP synthase. role: scaffold biosynthesis (shown by other in vivo study); domains fabH
- fdmT1 (AAQ08930.1; 343 aa, - strand): putative membrane transporter. role: transport
- fdmR (AAQ08931.2; 143 aa, - strand): transcriptional regulator. role: regulation
- fdmU (AAQ08932.2; 141 aa, + strand): Unknown
- fdmV (AAQ08933.1; 622 aa, + strand): asparagine synthetase. role: tailoring (shown by activity assay; knock-out); domains GATase_7, Asn_synthase
- fdmR1 (AAQ08934.1; 611 aa, - strand): regulatory protein. role: regulation (shown by knock-out; other in vivo study)
- fdmT2 (AAQ08935.1; 531 aa, + strand): putative membrane transporter. role: transport
- fdmW (AAQ08936.1; 159 aa, + strand): holo-ACP synthase. role: scaffold biosynthesis (shown by activity assay; knock-out); domain order ACPS
- fdmR2 (AAQ08937.1; 170 aa, + strand): transcriptional regulator. role: regulation
- fdmX (AAQ08938.1; 405 aa, + strand): transposase. predicted role: other
- fdmT3 (AAQ08939.1; 525 aa, + strand): putative membrane transporter. role: transport
- AAQ08940.1 (202 aa, - strand): unknown
- AAQ08941.1 (429 aa, - strand): unknown

References: PMID 16305230, PMID 19620242, PMID 20926388